Pathway figure: Pathway Map of Glioblastoma obtained from Wikipathways using Cytoscape
Paper: Analysis of microarray data for identification of key microRNA signatures in glioblastoma multiforme. Sanu K. Shaji, et al. Oncol Lett. 2019 Aug;18(2):1938-1948. PMC6614686, F5
Possible Homo sapiens genes, matched automatically to the figure's text: EGFR, MIR21, ERBB2, FGFR2, LPA, IGF1R, IRS1, SRC, ERRFI1, PTEN, GAB1, GRB2, CBL, NF1, ACE, SPRY2, PLCG1, FOXO4, ARAF, PLCG2, BRAF, CDKN1B, TSC1, TSC2, CDKN1A, PRKCH, PRKCI, PRKCD, PRKCZ, MAP2K3, EP300, CCND1, MAP2K4, CDKN2B, CCND2, ATM, CDK6, RB1, BRCA1, BTK, PDGFRA, FOXO1, CDK2, PRKCB, MAP2K5
Possible Mus musculus genes, matched automatically to the figure's text: ras, Egfr, Erbb2, Fgfr2, Igf1r, Irs1, Src, Errfi1, Pten, Gab1, Grb2, Cbl, Nras, Nf1, Ace, Akt2, Spry2, Plcg1, Akt3, Foxo4, Araf, Plcg2, Braf, Cdkn1b, Tsc1, Tsc2, Cdkn1a, pr, Prkch, Prkci, Map2k2, Prkcd, Prkcz, Map2k3, Map2k7, Ep300, Ccnd1, Map2k4, Cdkn2b, Ccnd2, Atm, Cdk6, Rb1, ap, Apk, Brca1, Btk, Pdgfra, Pik3cb, Pik3cd, Pik3cg, Foxo1, Cdk2, Prkcb, Map2k5, Mapk3

Caption: Pathway Map of Glioblastoma obtained from Wikipathways using Cytoscape. Targets genes of deregulated miRNAs are highlighted with thick borders. Five targets of downregulated miRNAs; CCND1, IGF1R, PIK3CA, HRAS and MET, found to play an important role in GBM signaling cascades. miRNAs, microRNAs; CCND1, cyclin D1; IGF1R, insulin like growth factor 1 receptor; PIK3CA, phosphatidylinositol-4,5-biphosphate 3-kinase catalytic subunit α; HRAS, HRas proto-oncogene, GTPase; MET, MET proto-oncogene, receptor tyrosine kinase.
